RHEA:28346: dihydroneopterin triphosphate 2'-epimerase

Enzyme classification: EC 5.1.99.7, dihydroneopterin triphosphate 2'-epimerase
Equation: 7,8-dihydroneopterin 3'-triphosphate = 7,8-dihydromonapterin 3'-triphosphate
Participants:
- 7,8-dihydroneopterin 3'-triphosphate [7,8-dihydroneopterin 3'-triphosphate(4−)]: CHEBI:58462; formula C9H12N5O13P3, charge -4; SMILES Nc1nc2c(c(=O)[nH]1)N=C([C@H](O)[C@H](O)COP(=O)([O-])OP(=O)([O-])OP(=O)([O-])[O-])CN2
- 7,8-dihydromonapterin 3'-triphosphate [7,8-dihydromonapterin 3-triphosphate(4−)]: CHEBI:61186; formula C9H12N5O13P3, charge -4; SMILES Nc1nc2c(c(=O)[nH]1)N=C([C@H](O)[C@@H](O)COP(=O)([O-])OP(=O)([O-])OP(=O)([O-])[O-])CN2
Reaction SMILES (left to right): NC1=NC2=C(N=C([C@H](O)[C@H](O)COP(=O)([O-])OP(=O)([O-])OP(=O)([O-])[O-])CN2)C(=O)N1>>NC1=NC2=C(/N=C(/[C@H](O)[C@@H](O)COP(=O)([O-])OP(=O)([O-])OP(=O)([O-])[O-])CN2)C(=O)N1
Status: approved, chemically balanced.
Gene Ontology function: GO:0008719 dihydroneopterin triphosphate 2'-epimerase activity
Cross-references: EcoCyc H2NTPEPIM-RXN; MetaCyc H2NTPEPIM-RXN

Enzymes curated in Swiss-Prot (5 proteins, 5 organisms):
- Escherichia coli (strain K12): folX, Dihydroneopterin triphosphate 2'-epimerase (P0AC19; experimental; PMID:9182560, PMID:9651328)
- Escherichia coli O157:H7: folX, Dihydroneopterin triphosphate 2'-epimerase (P0AC21; by similarity)
- Escherichia coli O6:H1 (strain CFT073 / ATCC 700928 / UPEC): folX, Dihydroneopterin triphosphate 2'-epimerase (P0AC20; by similarity)
- Pseudomonas aeruginosa (strain ATCC 15692 / DSM 22644 / CIP 104116 / JCM 14847 / LMG 12228 / 1C / PRS 101 / PAO1): folX, Dihydroneopterin triphosphate 2'-epimerase (Q9HYG7; by similarity)
- Shigella flexneri: folX, Dihydroneopterin triphosphate 2'-epimerase (P0AC22; by similarity)

Literature: PMID:9182560, PMID:9651328, PMID:19897652
